Washc2 (MGI:MGI:106463)
Organism: Mus musculus
Type: Gene Ontology causal activity model

Other statements:
- Washc2 (located in endosome) [sequence orthology: GO_REF:0000008]
- Washc2 (part of WASH complex) [direct assay: PMID 27390154]